peptidylglycine monooxygenase (EC 1.14.17.3): catalytic mechanism

peptidylglycine monooxygenase is a copper protein that acts on the terminal glycine residue of peptidylglycines. Peptidylglycines with a neutral amino acid residue in the penultimate position are the best substrates for the enzyme. In Rattus norvegicus this is functionality is part of a bifunctional enzyme. The monooxygenase part produces an unstable peptidyl(2-hydroxyglycine) as its product, which is then transported and dismutated to glyoxylate and the corresponding desglycine peptide amide by the lyase part. The C-terminal amidation of peptides such as neuropeptides is essential for full biological activity and involved in the final step of biosynthesis of alpha-melanotropin and related biologically active peptides.
Reference protein: Peptidylglycine alpha-amidating monooxygenase, Pam (P14925) of Rattus norvegicus (Rat)
Reaction: dioxygen (CHEBI:15379) + L-ascorbate (CHEBI:38290) + glycino(1-) group (CHEBI:83148) => water (CHEBI:15377) + L-dehydroascorbate (CHEBI:58539) + alpha-hydroxyglycino(1-) group (CHEBI:85224)

Catalytic residues:
- His107 (His107 in PDB 1sdw chain A, CATH 2.60.120.310): metal ligand
- His108 (His108 in PDB 1sdw chain A, CATH 2.60.120.310): hydrogen bond donor, metal ligand, single electron acceptor, single electron donor, single electron relay
- Gln170 (Gln170 in PDB 1sdw chain A, CATH 2.60.120.310): hydrogen bond acceptor, single electron acceptor, single electron donor, single electron relay
- His172 (His172 in PDB 1sdw chain A, CATH 2.60.120.310): metal ligand
- His244 (His244 in PDB 1sdw chain A, CATH 2.60.120.230): metal ligand
- Met314 (Met314 in PDB 1sdw chain A, CATH 2.60.120.230): metal ligand
- His242 (His242 in PDB 1sdw chain A, CATH 2.60.120.230): metal ligand

Mechanism proposal 1 (rating 3 of 3): Ascorbate donates a single electron to one of the Cu(II) centres, which causes the hydroxide ligand to dissociate from the Cu(II) centre. A second ascorbate donates a single electron to the other Cu(II) centre, which causes the water ligand to dissociate from the Cu(II) centre. The two semidehydroascorbates disproportionate to yield ascorbate and dehydroascorbate (it is not clear at what stage this reaction occurs. For clarity it is shown at the end of the reaction cycle as occurring outside the enzyme's active site). One of the Cu(I) centres donates a single electron to a dioxygen molecule, which causes it to bind in a bidentate manner and displace the water ligand. The bound superoxide abstracts a hydrogen from the peptide substrate, and water displaces one of the bonds between the superoxide and the Cu(II) centre. In a homolytic substitution, the O-O bond is broken resulting in the hydroxylation of the peptide intermediate and the Cu(II) bound peroxo. Water coordinates to the Cu(I) centre, initiating a single electron relay through His108, Gln170, water and the peptide product to the Cu(II) centre, which then donates the electron to the bound oxo group, which deprotonates a water molecule to regenerate the active site.
Step 1. Ascorbate donates a single electron to one of the Cu(II) centres, which causes the hydroxide ligand to dissociate from the Cu(II) centre.
Step 2. A second ascorbate donates a single electron to the other Cu(II) centre, which causes the water ligand to dissociate from the Cu(II) centre.
Step 3. One of the Cu(I) centres donates a single electron to a dioxygen molecule, which causes it to bind in a bidentate manner and displace the water ligand.
Step 4. The bound superoxide abstracts a hydrogen from the peptide substrate, and water displaces one of the bonds between the superoxide and the Cu(II) centre.
Step 5. In a homolytic substitution, the O-O bond is broken resulting in the hydroxylation of the peptide intermediate and the Cu(II) bound peroxo.
Step 6. Water coordinates to the Cu(I) centre, initiating a single electron relay through His108, Gln170, water and the peptide product to the Cu(II) centre, which then donates the electron to the bound oxo group, which deprotonates a water molecule to regenerate the active site.
Step 7. The two semidehydroascorbates disproportionate to yield ascorbate and dehydroascorbate [PMID:11028916].
Chemical components: coordination, elimination (not covered by the Ingold mechanisms), radical termination, intermediate terminated, electron transfer, radical formation, cofactor used, hydrogen transfer, decoordination from a metal ion, intermediate formation, proton transfer, bimolecular homolytic addition, reaction occurs outside the enzyme, native state of cofactor regenerated, radical propagation, bimolecular nucleophilic substitution, bimolecular homolytic substitution, overall product formed, coordination to a metal ion, redox reaction, electron relay, overall reactant used, native state of enzyme regenerated
References: Oxygen Activation by the Noncoupled Binuclear Copper Site in Peptidylglycine α-Hydroxylating Monooxygenase. Reaction Mechanism and Role of the Noncoupled Nature of the Active Site (PMID:15080705); Substrate-mediated electron transfer in peptidylglycine alpha-hydroxylating monooxygenase. (PMID:10504734); New insights into copper monooxygenases and peptide amidation: structure, mechanism and function (PMID:11028916); Dioxygen Binds End-On to Mononuclear Copper in a Precatalytic Enzyme Complex (PMID:15131304); The catalytic copper of peptidylglycine alpha-hydroxylating monooxygenase also plays a critical structural role. (PMID:16100265); Amidation of bioactive peptides: the structure of peptidylglycine alpha-hydroxylating monooxygenase. (PMID:9360928); Coordination of peroxide to the Cu(M) center of peptidylglycine α-hydroxylating monooxygenase (PHM): structural and computational study. (PMID:23247335); Differential reactivity between two copper sites in peptidylglycine α-hydroxylating monooxygenase. (PMID:20958070); The hydrogen peroxide reactivity of peptidylglycine monooxygenase supports a Cu(II)-superoxo catalytic intermediate. (PMID:16330540); Reaction mechanism of the bicopper enzyme peptidylglycine α-hydroxylating monooxygenase. (PMID:24668808); Investigation of the hydroxylation mechanism of noncoupled copper oxygenases by ab initio molecular dynamics simulations. (PMID:24259416); A copper-methionine interaction controls the pH-dependent activation of peptidylglycine monooxygenase. (PMID:22080626); Spectroscopic and computational studies of an end-on bound superoxo-Cu(II) complex: geometric and electronic factors that determine the ground state. (PMID:20857998); Imino-oxy acetic acid dealkylation as evidence for an inner-sphere alcohol intermediate in the reaction catalyzed by peptidylglycine alpha-hydroxylating monooxygenase. (PMID:19569683); HHM motif at the CuH-site of peptidylglycine monooxygenase is a pH-dependent conformational switch. (PMID:23530865); Binding of copper and silver to single-site variants of peptidylglycine monooxygenase reveals the structure and chemistry of the individual metal centers. (PMID:24471980)

Mechanism proposal 2 (rating 2 of 3): The 2 copper centres will be reduced by the ascorbarte cofactors which will then result in one of the reduced copper centres donating an electron to a dioxygen molecule. The Cu(II)-superoxo intermediate abstracts a hydrogen from the substrate produces a Cu(II)-hydroperoxo species which will then follow an end-on mechanism is reduced via an intramolecular electron transfer from the other Cu atom in the active site yielding a CuII-O• radical. Radical recombination of the substrate and Cu-O radical species produces an innersphere alcohol intermediate. Subsequent hydrolysis of the innersphere alcohol generates the hydroxylated product.
Step 1. Ascorbate donates a single electron to one of the Cu(II) centres, which causes the hydroxide ligand to dissociate from the Cu(II) centre.
Step 2. A second ascorbate donates a single electron to the other Cu(II) centre, which will also convert the other copper centre to Cu(I).
Step 3. One of the Cu(I) centres donates a single electron to a dioxygen molecule, which causes it to bind to the copper centre.
Step 4. The Cu(II)-superoxo abstracts a hydrogen from the substrate producing Cu(II)-hydroperoxo and a radical substrate species.
Step 5. An electron is transferred from one copper centre , Cu (I), to another, Cu (II), and in turn the Cu(II)-hyrdoperoxo is protonated resulting in the reduction of oxygen which is followed by homolysis and production of the radical species.
Step 6. The Cu(II)-oxyl radical species and the peptide radical can recombine to produce the Cu(II)-alkoxide intermediate/inner sphere alcohol.
Step 7. A water molecule coordinates to Cu(II) which results in the release of the product with the protonation of the oxygen being inferred.
Step 8. The two semidehydroascorbates disproportionate to yield ascorbate and dehydroascorbate
Chemical components: intermediate collapse, elimination (not covered by the Ingold mechanisms), radical termination, intermediate terminated, inferred reaction step, electron transfer, radical formation, cofactor used, hydrogen transfer, intermediate formation, reaction occurs outside the enzyme, proton transfer, bimolecular homolytic addition, colligation, native state of cofactor regenerated, radical propagation, bimolecular homolytic substitution, overall product formed, coordination to a metal ion, redox reaction, homolysis, electron relay, overall reactant used
References: Imino-oxy acetic acid dealkylation as evidence for an inner-sphere alcohol intermediate in the reaction catalyzed by peptidylglycine alpha-hydroxylating monooxygenase. (PMID:19569683)

Mechanism proposal 3 (rating 2 of 3): A highly reduced copper-oxo species is proposed in this mechanism for substrate C-H bond cleavage which is preceded by electron transfer from one copper centre to another. Similarly to other mechanism the 2 Copper centres are reduced by ascorbates and one donates an electron to a dioxygen which produces the end on Cu(II)-superoxo radical species. The Cu(II)-superoxo species will be converted to the highly reduces copper-oxo species by coupling intramolecular electron transfer with the acquisition of two protons leading to water release. The reduced copper-oxo species is Cu(II)-oxyl with two unpaired electrons ferromagnetically coupled to an unpaired electron delocalized within the CuM domain yielding a quartet spin state. Here, the abstraction of a hydrogen from the substrate is concerted with the spin inversion to a doublet ground state of which allows the oxidation of the substrate and the release of the hydroxylated product.
Step 1. Ascorbate donates a single electron to one of the Cu(II) centres, which causes the hydroxide ligand to dissociate from the Cu(II) centre.
Step 2. A second ascorbate donates a single electron to the other Cu(II) centre, which causes the water ligand to dissociate from the Cu(II) centre.
Step 3. One of the Cu(I) centres donates a single electron to a dioxygen molecule, which causes it to bind to the copper centre.
Step 4. A single electron relay is started from the transfer of an electron from one Cu(I) centre through His108, Gln170, water and the peptide product to the Cu(II) centre.
Step 5. Transfer of an electron to the copper centre is followed by the formation of a double bond between the oxygens.
Step 6. Cu(I)-superoxo species is reduced through the acquisition of a proton.
Step 7. A highly reduced copper-oxo species is produces from the transfer of an electron and a proton which results in the release of water as well.
Step 8. Cu(II)-oxyl abstracts a proton from the substrate propagating the radical and this is concerted with the spin inversion to a doublet ground state.
Step 9. The doublet ground state species produced allows substrate oxidation and release of the hydroxylated product which is displaced by a water molecule coordinated to Cu(II).
Step 10. The two semidehydroascorbates disproportionate to yield ascorbate and dehydroascorbate
Chemical components: intermediate collapse, elimination (not covered by the Ingold mechanisms), radical termination, intermediate terminated, electron transfer, radical formation, cofactor used, hydrogen transfer, decoordination from a metal ion, intermediate formation, proton transfer, bimolecular homolytic addition, reaction occurs outside the enzyme, colligation, native state of cofactor regenerated, radical propagation, bimolecular homolytic substitution, overall product formed, coordination to a metal ion, redox reaction, homolysis, electron relay, overall reactant used
References: Imino-oxy acetic acid dealkylation as evidence for an inner-sphere alcohol intermediate in the reaction catalyzed by peptidylglycine alpha-hydroxylating monooxygenase. (PMID:19569683)

Mechanism proposal 4 (rating 2 of 3): Similarly to mechanism proposal 3, A highly reduced copper-oxo species is formed for substrate C-H bond cleavage which is preceded by electron transfer from one copper centre to another. However it differs to the other proposal in that the reduced copper-oxo species formed is a triplet ground state which following a spin inversion yields an antiferromagnetically coupled singlet state to drive concerted H-abstraction with substrate oxidation/product release. This Cu(II)-oxyl species has been shown to be the more thermodynamically stable state for H-abstraction [PMID:19569683].
Step 1. Ascorbate donates a single electron to one of the Cu(II) centres, which causes the hydroxide ligand to dissociate from the Cu(II) centre.
Step 2. A second ascorbate donates a single electron to the other Cu(II) centre, which causes the water ligand to dissociate from the Cu(II) centre.
Step 3. One of the Cu(I) centres donates a single electron to a dioxygen molecule, which causes it to bind to the copper centre.
Step 4. A single electron relay is started from the transfer of an electron from one Cu(I) centre through His108, Gln170, water and the peptide product to the Cu(II) centre.
Step 5. Transfer of an electron to the copper centre is followed by the formation of a double bond between the oxygens.
Step 6. Cu(I)-superoxo species is reduced through the acquisition of a proton.
Step 7. A highly reduced copper-oxo species is produces from the transfer of an electron and a proton which results in the release of water as well.
Step 8. Spin inversion yields an antiferromagnetically coupled singlet state Cu(II)-oxyl to drive H-abstraction from the substrate.
Step 9. The radical substrate is oxidised and the hydroxylated product is released by displacement by a water molecule which coordinates to Cu(II).
Step 10. The two semidehydroascorbates disproportionate to yield ascorbate and dehydroascorbate.
Chemical components: intermediate collapse, elimination (not covered by the Ingold mechanisms), radical termination, intermediate terminated, electron transfer, radical formation, cofactor used, hydrogen transfer, decoordination from a metal ion, intermediate formation, proton transfer, bimolecular homolytic addition, reaction occurs outside the enzyme, colligation, native state of cofactor regenerated, radical propagation, bimolecular homolytic substitution, overall product formed, coordination to a metal ion, redox reaction, homolysis, electron relay, overall reactant used
References: Imino-oxy acetic acid dealkylation as evidence for an inner-sphere alcohol intermediate in the reaction catalyzed by peptidylglycine alpha-hydroxylating monooxygenase. (PMID:19569683)
